two-component system, CitB family, sensor histidine kinase DctS
KEGG ortholog K11691
Symbol: dctS
EC: 2.7.13.3

Pathways
- Two-component system (map02020)

Functional classification
- KEGG Orthology (KO) > Brite Hierarchies > Protein families: metabolism > Protein kinases
- KEGG Orthology (KO) > Brite Hierarchies > Protein families: signaling and cellular processes > Two-component system
- Enzymes > 2. Transferases > 2.7  Transferring phosphorus-containing groups > 2.7.13  Protein-histidine kinases > 2.7.13.3  histidine kinase
- Protein kinases > Histidine kinases > CitB family [OT]
- Two-component system > CitB family > DctS-DctR (C4-dicarboxylate transport)

Genes in model organisms
- Bacillus subtilis subsp. subtilis 168: dctS

Cross-references
- COG: COG3290
- GO: 0000155

References
- Asai K et al. Regulation of the transport system for C4-dicarboxylic acids in Bacillus subtilis. Microbiology 146 ( Pt 2):263-71 (2000) PMID:10708364 [Bacillus]
